Pathway figure: Polyamine biosynthesis pathway in F
Paper: Spermidine biosynthesis by hypervirulent Francisella tularensis promotes fitness and salvages adenine. Yinshi Yue, et al. J Bacteriol. 2026 May;208(5). PMC13192272, F1

Caption: Polyamine biosynthesis pathway in F. tularensis subtype A.I, subtype A.II, and type B clades. Both arginine and methionine are essential amino acids in F. tularensis that are required for de novo polyamine synthesis, along with the enzymes (yellow ovals) arginine decarboxylase SpeA, agmatine deiminase AguA, N-carbamoylputrescine amidase AguB, methionine adenosyltransferase (also known as S-adenosylmethionine synthetase) MetK, S-adenosylmethionine decarboxylase SpeD, and spermidine synthase SpeE. (A) Only F. tularensis A.I strains (e.g., SCHU S4) contain intact genes that encode all six enzymes required for the endogenous synthesis of the polyamines agmatine, putrescine, and spermidine (blue rectangles). These enzymes in SCHU S4 include SpeA (FTT_0432), AguA (FTT_0434), AguB (FTT_0435), MetK (FTT_0149), SpeD (FTT_0430), and SpeE (FTT_0431). (B) In F. tularensis subtype A.II strains (e.g., WY96-3418), the gene encoding SpeA is truncated, and (C) in F. tularensis type B strains (e.g., LVS), the genes encoding SpeA, AguA, and AguB are disrupted due to the insertion of a transposase gene and subsequent genomic rearrangements. Also shown are arginine deiminases (ADI, gray ovals) that catabolize arginine to citrulline and ammonia. F. tularensis subtype A.I strains encode three ADIs, including a 183-, 304-, and 307-residue enzyme (ADI-I, ADI-II, and ADI-III), subtype A.II strains encode the 183- and 304-amino acid ADIs (ADI-I and ADI-II), and type B strains encode only the 307-residue enzyme (ADI-III)
